2,4-dienoyl-CoA reductase (2,4-dienoyl-CoA reductase [NADPH], fadH, UniProt P42593)

Organism: Escherichia coli K-12
EC: 1.3.1.34

Reactions catalysed:
trans-δ2, cis-δ4-decadienoyl-CoA + NADPH + Hydrogen Ion => (2E)-Decenoyl-CoA + NADP

Function:
Involved in catalytic activity. Catalyzes the NADP-dependent reduction of 2,4-dienoyl- CoA to yield trans-2- enoyl-CoA.